# ACKR3-CXCR4 complex

Organism: Homo sapiens
Source: CORUM
Cell line: HEK-293T cells
Purification: bioluminescence resonance energy transfer
Reference: PMID 19380869

Heterodimerization with CXCR7 selectively impairs CXCR4 in its ability to activate G proteins after CXCL12 binding. Varying CXCR7 expression levels and blocking CXCL12/CXCR7 interactions in primary T cells suggest that CXCR4/CXCR7 heterodimers form in primary lymphocytes and regulate CXCL12-promoted chemotaxis (PMID: 19380869). Co-expression of CXCR7 with CXCR4 results in constitutive recruitment of beta-arrestin to the CXCR4·CXCR7 complex and simultaneous impairment of G(i)-mediated signaling. CXCR7/CXCR4 co-expression also results in potentiation of CXCL12 (SDF-1)-mediated downstream beta-arrestin-dependent cell signaling pathways, including ERK1/2, p38 MAPK, and SAPK as judged from the results of experiments using siRNA knockdown to deplete beta-arrestin. Interestingly, CXCR7/CXCR4 co-expression enhances cell migration in response to CXCL12 stimulation. Again, inhibition of beta-arrestin using either siRNA knockdown or a dominant negative mutant abrogates the enhanced CXCL12-dependent migration of CXCR4/CXCR7-expressing cells. The CXCR4·CXCR7 heterodimer complex recruits beta-arrestin, resulting in preferential activation of beta-arrestin-linked signaling pathways over canonical G protein pathways (PMID: 21730065).

Subunits (2):
- ACKR3 (atypical chemokine receptor 3): Atypical chemokine receptor 3
- CXCR4 (C-X-C motif chemokine receptor 4): C-X-C chemokine receptor type 4

Functions: chemotaxis; G protein-coupled receptor signaling pathway; chemokine-mediated signaling pathway
